PSAT1 (Homo sapiens): relations recorded in HumanCyc
The pairs below are inferred automatically from reactions and complexes. Any citations are for those, not for the pair itself.

PSAT1 catalyses a step that follows the step catalysed by AADAT [PMID 12126930, 12633500, 18620547]; AASS [PMID 235294, 1169916, 10775527, 12633500]; ABAT [PMID 7851425, 11238307, 12633500]; ALDH4A1 [PMID 3944130, 8621661, 12633500, 22516612]; ASNS [PMID 2564390, 2886907, 12633500]; BCAT1 [PMID 6933702, 9165094, 12633500, 16141215]; BCAT2 [PMID 6933702, 11170829, 12633500]; CAD [PMID 19472, 4684686, 8619816, 12633500]; CISD1 [PMID 12633500, 36194135]; CTPS1 [PMID 10899599, 12633500, 16179339, 16820675]; CTPS2 [PMID 10899599, 12633500, 16179339, 16820675]; D2HGDH [PMID 12633500, 15070399]; FTCD [PMID 7901203, 10773664, 12633500, 12815595]; GFPT1 [PMID 1460020, 10198162, 11842094, 12633500, 21310273]; GFPT2 [PMID 1460020, 10198162, 11842094, 12633500, 21310273]; GGT5 [PMID 9080, 19463, 2573352, 8813074, 12633500, 17924658 and 4 more]; GLS [PMID 10719215, 12633500]; GLS2 [PMID 12633500, 17267261]; GMPS [PMID 7706277, 8089153, 12633500, 23816837]; GOT1 [PMID 2225456, 2241899, 3346220, 6930651, 7113743, 7460273 and 5 more]; GOT1L1 [PMID 12633500]; GOT2 [PMID 12633500, 17442055, 21998747]; GPT [PMID 1931970, 11863375, 12633500]; GPT2 [PMID 11863375, 12633500]; IDH1 [PMID 12633500, 15173171].
PSAT1 catalyses a step that follows the step catalysed by IDH2 [PMID 11969, 12633500]; KYAT1 [PMID 8908429, 10559215, 10756023, 12633500, 13357462, 15016471 and 1 more]; KYAT3 [PMID 12633500]; L2HGDH [PMID 12633500]; NADSYN1 [PMID 12547821, 12633500]; OPLAH [PMID 9516961, 9751079, 12633500, 21651516]; PFAS [PMID 8110788, 12633500, 18388293]; PPAT [PMID 762062, 4348202, 4726295, 8106516, 8380692, 9108165 and 2 more]; SLC1A1 [PMID 7914198, 11242046, 12633500, 14530974, 16116111, 24578174]; SLC1A2 [PMID 7521911, 11242046, 12633500, 14530974, 14730707, 16116111 and 1 more]; SLC1A3 [PMID 11242046, 12633500, 14730707, 16116111, 24578174]; SLC1A6 [PMID 11242046, 12633500, 14530974, 16116111, 24578174]; TAT [PMID 6128088, 7999802, 12633500, 16602095, 16640556, 21153519].
PSAT1 catalyses a step that precedes the step catalysed by AADAT [PMID 12126930, 12633500, 18620547]; AASS [PMID 235294, 1169916, 10775527, 12633500]; ABAT [PMID 7851425, 11238307, 12633500]; ADHFE1 [PMID 12633500]; ALKBH1 [PMID 12633500]; ALKBH3 [PMID 12633500]; ALKBH4 [PMID 12633500]; ALKBH5 [PMID 12633500]; ALKBH7 [PMID 12633500]; ASPH [PMID 12633500]; BBOX1 [PMID 6497835, 9753662, 12633500, 20599753]; BCAT1 [PMID 6933702, 9165094, 12633500, 16141215]; BCAT2 [PMID 6933702, 11170829, 12633500]; CISD1 [PMID 12633500, 36194135]; EARS2 [PMID 12633500]; EPRS1 [PMID 12633500]; FPGS [PMID 8662720, 12633500]; FTO [PMID 12633500]; GAD1 [PMID 10673368, 12633500]; GAD2 [PMID 10673368, 12633500]; GCLC [PMID 9675072, 12633500, 16608839]; GCLM [PMID 9675072, 12633500, 16608839]; GLUL [PMID 8551033, 9359847, 12633500, 19895308]; GOT1 [PMID 2225456, 2241899, 3346220, 6930651, 7113743, 7460273 and 5 more]; GOT1L1 [PMID 12633500].
PSAT1 catalyses a step that precedes the step catalysed by GOT2 [PMID 12633500, 17442055, 21998747]; GPT [PMID 1931970, 9866202, 11863375, 12633500, 16489927]; GPT2 [PMID 9866202, 11863375, 12633500, 16489927]; JMJD7 [PMID 12633500, 15676025, 19819225, 29915238]; KDM3A [PMID 12633500, 16603237, 27337104]; KDM5C [PMID 12633500, 27337104]; KDM6B [PMID 12633500, 27337104]; KDM8 [PMID 12633500, 22851697, 24100311, 29563586]; KYAT1 [PMID 8908429, 10559215, 10756023, 12633500, 13357462, 15016471 and 1 more]; KYAT3 [PMID 12633500]; NAGS [PMID 7126172, 12633500]; PHYH [PMID 8954107, 9565335, 10767344, 12633500, 21683154]; RIMKLA [PMID 12633500]; RIOX1 [PMID 12633500, 23103944]; RIOX2 [PMID 12633500, 23103944]; SLC17A6 [PMID 12633500]; SLC17A7 [PMID 12633500]; SLC17A8 [PMID 12633500]; SLC3A2 [PMID 7358676, 12633500]; SLC7A11 [PMID 7358676, 12633500]; TAT [PMID 6128088, 7999802, 12633500, 16602095, 16640556, 21153519]; TET1 [PMID 12633500, 20639862, 21817016]; TMLHE [PMID 627563, 11431483, 11802770, 12633500]; TYW5 [PMID 12633500, 20972222].
PSAT1 controls consumption of 2-oxoglutarate(2-) [PMID 12633500]; 4-(phosphonatooxy)-L-threonine(2-) [PMID 12633500].
PSAT1 controls production of (R)-3-hydroxy-2-oxo-4-(phosphonatoooxy)butanoate [PMID 12633500]; L-glutamate(1-) [PMID 12633500].